WDR45B (Homo sapiens): relations recorded in Comparative Toxicogenomics Database

WDR45B is affected by N(alpha)-methyl-L-tryptophan [PMID 31054353]; acrolein [PMID 32699268]; alpha-pinene [PMID 32699268]; bisphenol A [PMID 31601247]; cobalt dichloride [PMID 19376846]; copper(II) sulfate [PMID 19549813]; cyclosporin A [PMID 27989131]; diazinon [PMID 22964155]; doxorubicin [PMID 29803840]; fulvestrant [PMID 31601247]; ivermectin [PMID 32959892]; lead(0) [PMID 28903495]; methotrexate [PMID 17400583, 24449571]; ozone [PMID 32699268]; sunitinib [PMID 31533062]; volatile organic compound [PMID 32699268].